Pathway: protoporphyrin-IX biosynthesis
Organism: Phenylobacterium zucineum (strain HLK1)

Class: Porphyrin-containing compound metabolism

Sub-pathway: coproporphyrinogen-III from 5-aminolevulinate
Step 2 of 4: Porphobilinogen deaminase, gene hemC (PHZ_c3405), UniProt B4RC21, EC 2.5.1.61
  4 porphobilinogen + H2O = hydroxymethylbilane + 4 NH4(+) [RHEA:13185]
  Cofactors: dipyrromethane
  Evidence for the pathway: by sequence model
Step 4 of 4: Uroporphyrinogen decarboxylase, gene hemE (PHZ_c3534), UniProt B4RD11, EC 4.1.1.37
  uroporphyrinogen III + 4 H(+) = coproporphyrinogen III + 4 CO2 [RHEA:19865]
  Location: Cytoplasm
  Function: Catalyzes the decarboxylation of four acetate groups of uroporphyrinogen-III to yield coproporphyrinogen-III.
  Evidence for the pathway: by sequence model
